Curated chemical-gene interactions, Comparative Toxicogenomics Database
Organism: Rattus norvegicus

Effects on cell and tissue processes:
- the compound inhibits the reaction [[TAC1 protein modified form results in increased positive regulation of mast cell activation] which results in increased secretion of Histamine], in Peritoneum, Mast Cells, Cells, Cultured (PMID 31993675)
- the compound results in increased positive regulation of mast cell activation, in Peritoneum, Mast Cells, Cells, Cultured (PMID 31993675)
- [the compound results in increased positive regulation of mast cell activation] which results in increased secretion of Histamine, in Peritoneum, Mast Cells, Cells, Cultured (PMID 31993675)

Compound: 3,5-bis(trifluoromethyl)benzyl N-acetyltryptophan (MeSH C086089)
